# WX-UK1
Type: synthetic organic

Targets:
coagulation factor II, thrombin [F2] (inhibitor, inhibition; pKi 6.3; human; PMID 15841327)
plasminogen [PLG] (inhibitor, inhibition; pKi 5.8; human; PMID 15841327)
plasminogen activator, urokinase [PLAU] (inhibitor, inhibition; pKi 6.2; human; PMID 15841327)
plasminogen activator, urokinase [PLAU] (inhibitor, inhibition; pIC50 6.4; human; PMID 10560742)
tryptase gamma 1 (inhibitor, inhibition; pKi 5.2; unknown; PMID 10560742)